1,4-dihydroxy-2-naphthoate biosynthesis in Staphylococcus aureus (strain COL)

Class: Quinol/quinone metabolism

Sub-pathway: 1,4-dihydroxy-2-naphthoate from chorismate
Step 2 of 7: 2-succinyl-5-enolpyruvyl-6-hydroxy-3-cyclohexene-1-carboxylate synthase, gene menD (SACOL1052), UniProt Q5HH40, EC 2.2.1.9
  isochorismate + 2-oxoglutarate + H(+) = 5-enolpyruvoyl-6-hydroxy-2-succinyl-cyclohex-3-ene-1-carboxylate + CO2 [RHEA:25593]
  Cofactors: Mg(2+), Mn(2+), thiamine diphosphate
  Function: Catalyzes the thiamine diphosphate-dependent decarboxylation of 2-oxoglutarate and the subsequent addition of the resulting succinic semialdehyde-thiamine pyrophosphate anion to isochorismate to yield 2-succinyl-5-enolpyruvyl-6-hydroxy-3-cyclohexene-1-carboxylate (SEPHCHC).
  Evidence for the pathway: by sequence model
Step 4 of 7: o-succinylbenzoate synthase, gene menC (SACOL1843), UniProt A0A0H2WWB5, EC 4.2.1.113
  (1R,6R)-6-hydroxy-2-succinyl-cyclohexa-2,4-diene-1-carboxylate = 2-succinylbenzoate + H2O [RHEA:10196] PMID:24872444
  Cofactors: a divalent metal cation
  Evidence for the pathway: by sequence model
Step 5 of 7: 2-succinylbenzoate--CoA ligase, gene menE (SACOL1844), UniProt Q5HEY2, EC 6.2.1.26
  2-succinylbenzoate + ATP + CoA = 2-succinylbenzoyl-CoA + AMP + diphosphate [RHEA:17009]
  Evidence for the pathway: by sequence model
Step 6 of 7: 1,4-dihydroxy-2-naphthoyl-CoA synthase, gene menB (SACOL1054), UniProt Q5HH38, EC 4.1.3.36
  2-succinylbenzoyl-CoA + H(+) = 1,4-dihydroxy-2-naphthoyl-CoA + H2O [RHEA:26562] PMID:20643650
  Cofactors: hydrogencarbonate
  Evidence for the pathway: by sequence model
